Regulon: WRKY33 regulon
Species: Arabidopsis thaliana
Database: ATRM (Arabidopsis Transcriptional Regulatory Map)
Regulator gene: AT2G38470, WRKY DNA-binding protein 33

Activated targets (4):
- ATHCHIB (AT3G12500), basic chitinase: PMID 17059405
- ERF1 (AT3G23240), ethylene response factor 1: PMID 17616737
- PAD3 (AT3G26830), Cytochrome P450 superfamily protein: PMID 18650934
- WRKY26 (AT5G07100), WRKY DNA-binding protein 26: PMID 17616737

Repressed targets (5):
- ORA59 (AT1G06160), octadecanoid-responsive AP2/ERF 59: PMID 17616737
- PR1 (AT2G14610), pathogenesis-related protein 1: PMID 18776063, 18316638
- ERF4 (AT3G15210), ethylene responsive element binding factor 4: PMID 17616737
- PAD4 (AT3G52430), alpha/beta-Hydrolases superfamily protein: PMID 17059405
- MYB34 (AT5G60890), myb domain protein 34: PMID 17616737
